Pathway figure: CRISPR/Cas9-induced DSBs cause apoptosis or cell cycle arrest in a p53-dependent manner
Paper: p53 activation: a checkpoint for precision genome editing?. Anastasia Conti, et al. Genome Med. 2018;10:66. PMC6098583, F1

Caption: CRISPR/Cas9-induced DSBs cause apoptosis or cell cycle arrest in a p53-dependent manner. Schematic representation of the possible outcomes of CRISPR/Cas9-induced genome editing in p53 wild-type (upper panel) or p53-inactivated (bottom panel) edited cells (human pluripotent stem cells (hPSCs)/human retinal pigment epithelial cells (RPE1)). In p53 wild-type cells, DNA double-strand breaks (DSBs) trigger the activation of the DNA damage response (DDR) pathway with consequent accumulation of p53 and the induction of its target gene p21. Most cells with DSBs undergo apoptosis or cell cycle arrest and only a small number of gene-corrected cells are obtained. p53 genetic inactivation reduces DSB-mediated apoptosis and cell cycle arrest and increases the number of gene-edited cells. No DSBs indicate unedited cells
